Candidate Homo sapiens genes, from OCR of the figure and alias matching: KRAS, HRAS, MAP3K4, TGFBR1, MAP3K2, MAP3K3, RAF1, MAP3K1, MAP2K1, MAP2K2, NRAS, MAP2K3, MAPK8, MAPK10, MAPK9, RAC3, RAC2, MAP2K6, MAPK14, TGFB3, MAPK11, RAC1, MAPK12, TGFB2, RHOG, FOS, MAPK13, JUN, TGFB1, MAPK1, CDC42, NR2C1, MAPK3

Caption: The TGF-β-mediated signaling function in epithelia including the seminiferous epithelium of adult rat testes. Based on recent studies in the field, TGF-βs are known to regulate different cellular functions in the testis following activation of their receptors via ligand-receptor binding, such as for cell cycle progression in germ cells, TJ dynamics, and α2-macroglobulin production, via ERK, p38 MAP or JNK (black arrows). This schematic diagram illustrates the significance of Cdc42 in TGF-βs-mediated signaling function since this GTPase regulates not only the JNK signaling pathway downstream, also the ERK1/2 and p38 MAPK pathways via its cross talk with Ras and MEK1/2 (hatched arrows) or its direct effects on MEKK1–4 and MKK3/6 (black arrows).
Paper: Polarity Proteins and Cell–Cell Interactions in the Testis. Elissa W.P. Wong, et al. Int Rev Cell Mol Biol. ;278:309-353. PMC2810284, Figure 7.4
Pathway figure: TGF-Beta-mediated signaling function in epithelia including the seminiferous epithelium of adult rat testes
